Organism: Homo sapiens
Source: CollecTRI2
Regulator class: DNA-binding transcription factor
Content: signed links from curated resources and from text mining of abstracts (ExTRI2); counts in brackets are statements of an increase or a decrease

Activated targets (2):
- MEN1 (menin 1): ExTRI2; PMID 31138789
- UHRF1 (ubiquitin like with PHD and ring finger domains 1): ExTRI2; PMID 31138789

Repressed targets (3):
- ASH2L (ASH2 like, histone lysine methyltransferase complex subunit): ExTRI2 (1 up, 1 down); PMID 31138789
- DNMT1 (DNA methyltransferase 1): ExTRI2 (1 up, 1 down); PMID 31138789
- MT1L (metallothionein 1L (pseudogene)): ExTRI2 (0 up, 3 down); PMID 31138789

Regulator: ZNF479 (zinc finger protein 479)
